Organism: Arabidopsis thaliana
Source: PlantGSEA

Genes (28):
AT3G05050, CYCD3;1, RBR1, CYCB1;3, DPA, AT1G71530, CYCA1;1, AT1G20590, CDKB2;2, CDKE;1, AT5G48640, CYCA2;4, CYCP1;1, CDKB2;1, CYCB1;4, CYCD1;1, RCY1, AT1G53050, CDKD1;3, CDKC2, IBS1, CYCD3;2, CAK1AT, AT5G44290, AT1G54610,
ATE2F2, CYCH;1, CDC2

Differentially regulated  cell cycle genes at a stringency level of p<0.01. (Table S 7 PubmedID:16243906)

Gene list: VANNESTE_CELL-CYCLE-GENE_DIFF
To study the mechanisms behind auxin-induced cell division, lateral root initiation was used as a model system. By means of microarray analysis, genome-wide transcriptional changes were monitored during the early steps of lateral root initiation. Inclusion of the dominant auxin signaling mutant solitary root1 (slr1) identified genes involved in lateral root initiation that act downstream of the auxin/indole-3-acetic acid (AUX/IAA) signaling pathway. Interestingly, key components of the cell cycle machinery were strongly defective in slr1, suggesting a direct link between AUX/IAA signaling and core cell cycle regulation. However, induction of the cell cycle in the mutant background by overexpression of the D-type cyclin (CYCD3;1) was able to trigger complete rounds of cell division in the pericycle that did not result in lateral root formation. Therefore, lateral root initiation can only take place when cell cycle activation is accompanied by cell fate respecification of pericycle cells. The microarray Data also yielded evidence for the existence of both negative and positive feedback mechanisms that regulate auxin homeostasis and signal transduction in the pericycle, thereby fine-tuning the process of lateral root initiation.
Authors: Liming Lai and Xijin Ge
Collection: Literature
